Physiological, Metabolic and Biotechnological Features of Extremely Thermophilic Microorganisms
Physiological, Metabolic and Biotechnological Features of Extremely Thermophilic Microorganisms. James A. Counts, et al. Wiley Interdiscip Rev Syst Biol Med. ;9(3):10.1002/wsbm.1377. PMC5400732, F2

The first half of the figure (blue) shows the hypothetical pathways for sulfur utilization in the Sulfolobales, including both oxidizing and reducing pathways, beginning with elemental sulfur. Sulfur reducing complexes: hydrogenase (Hyd), sulfur reductase (SR). Sulfur oxidizing enzymes: sulfur oxygenase reductase (SOR), thiosulfate:quinone oxidoreductase (TQO), Sulfite:acceptor oxidoreductase (SAOR), adenylylsulfate reductase (APSR), adenylylsulfate:phosphate adenyltransferase (APAT). The second panel shows a hypothetical pathway for the oxidation of ferrous iron using several fox stimulon proteins as well as some iron-responsive respiratory proteins. Ferrous-Oxidation (Fox), rusticyanin (Rus), cystathionine-β-synthase containing protein subunits A and B (CbsAB), sulfur oxidation (Sox), NADH dehydrogenase (NAD),.
